Organism: Rhizobium etli (strain ATCC 51251 / DSM 11541 / JCM 21823 / NBRC 15573 / CFN 42)

Sub-pathway: phosphatidylethanolamine from CDP-diacylglycerol
Step 2 of 2: Phosphatidylserine decarboxylase proenzyme, gene psd (RHE_CH01411), UniProt Q2KAC2, EC 4.1.1.65
  a 1,2-diacyl-sn-glycero-3-phospho-L-serine + H(+) = a 1,2-diacyl-sn-glycero-3-phosphoethanolamine + CO2 [RHEA:20828]
  Cofactors: pyruvate
  Location: Cell membrane; Peripheral membrane protein
  Evidence for the pathway: by sequence model

Pathway: phosphatidylethanolamine biosynthesis (phospholipid metabolism) in Rhizobium etli (strain ATCC 51251 / DSM 11541 / JCM 21823 / NBRC 15573 / CFN 42).
